Class: enzyme

Ligands:
1. MS8815 (binding; pKd 6.7; human; PMID 35837138)
2. NUCC-0227579 (binding; pKd 6.6; human; PROTAC; PMID 42367174)

Target: von Hippel-Lindau tumor suppressor
Family: E3 ubiquitin ligase components
Genes: human VHL